MNXR194275: reaction in the MetaNetX namespace

Reaction: PMF [side 1] + glycylglycyl-L-proline [side 1] = PMF [side 2] + glycylglycyl-L-proline [side 2]
Mass and charge balanced. Transport between compartments.

The same reaction in each source database:
- Rhea 64440: glycylglycyl-L-proline(out) + H(+)(out) = glycylglycyl-L-proline(in) + H(+)(in)
